An enzyme

This enzyme is Transferred to 4.3.1.19.
EC 4.2.1.16
Class: Lyases > Carbon-oxygen lyases > Hydro-lyases

Comment:
Transferred entry: threonine dehydratase. Now EC 4.3.1.19, threonine ammonia-lyase

History:
EC 4.2.1.16 created 1961, deleted 2001
